Fuentealb2016 - Genome-scale metabolic reconstruction (iPF215) of Piscirickettsia salmonis LF-89 (BioModels MODEL1610250000): 0-importe aa lys
Organism: Piscirickettsia salmonis
1 reaction.

1. L-lysine (rxn05183_c0)
   L-Lysine → L-Lysine (cpd00039_c0_c)  (cytoplasm)